Compound: 1,1-Dichloro-2,2-diphenylethane
KEGG compound C15123

[Properties]
- Formula: C14H12Cl2
- Exact mass: 250.0316
- Mol weight: 251.1511

[Cross-references]
- PubChem: 17396120
- ChEBI: 79641
- NIKKAJI: J492.628E
